Relations of Homo sapiens IPCEF1 in Comparative Toxicogenomics Database, through Pathway Commons
Pathway Commons computed the links between genes from records about chemicals. Many just mean that two genes share a chemical or a treatment in the cited papers.

IPCEF1 has its expression controlled by TGFB1 [PMID 30165855].
IPCEF1 is affected by 1-chloro-2,4-dinitrobenzene [PMID 17374397]; 17beta-estradiol [PMID 30165855]; 4,4'-sulfonyldiphenol [PMID 30616060, 31601247]; 4-\{[(5,5,8,8-tetramethyl-5,6,7,8-tetrahydronaphthalen-2-yl)carbonyl]amino\}benzoic acid [PMID 16982809]; Glucose [PMID 32942007]; Rosiglitazone [PMID 16982809]; S-(1,2-dichlorovinyl)-L-cysteine [PMID 35811015]; aflatoxin B1 [PMID 27153756]; all-trans-retinoic acid [PMID 33167477]; atrazine [PMID 22378314, 31315571]; benzo[a]pyrene [PMID 27901495, 30157460]; bisphenol A [PMID 31601247]; crocidolite asbestos [PMID 29523930]; eugenol [PMID 17374397]; fulvestrant [PMID 31601247]; lipopolysaccharide [PMID 35811015]; nickel atom [PMID 25583101]; nickel sulfate [PMID 16780908, 17374397]; nitrogen dioxide [PMID 27206323]; ochratoxin A [PMID 30559759]; sulforaphane [PMID 26833863]; sunitinib [PMID 31533062]; triclosan [PMID 30510588].